EC 3.2.2.30: aminodeoxyfutalosine nucleosidase

Other names: AFL nucleosidase; aminofutalosine nucleosidase; methylthioadenosine nucleosidase
Class: Hydrolases (EC 3.-.-.-) > Glycosylases (EC 3.2.-.-) > Hydrolyzing N-glycosyl compounds (EC 3.2.2.-)
Reaction catalysed:
- 6-amino-6-deoxyfutalosine + H2O = dehypoxanthine futalosine + adenine
Rhea reactions: 6-amino-6-deoxyfutalosine + H2O = dehypoxanthine futalosine + adenine (RHEA:33079)
Comments:
- The enzyme, found in several bacterial species, catalyzes a step in a modified futalosine pathway for menaquinone biosynthesis.
- While the enzyme from some organisms also has the activity of EC 3.2.2.9 the enzyme from Chlamydia trachomatis is specific for 6-amino-6-deoxyfutalosine.
Pathways recorded on its proteins:
- Quinol/quinone metabolism; menaquinone biosynthesis (3)
- Amino-acid biosynthesis; L-methionine biosynthesis via salvage pathway; S-methyl-5-thio-alpha-D-ribose 1-phosphate from S-methyl-5'-thioadenosine (hydrolase route) (3)

Swiss-Prot proteins (3 in 3 organisms):
- Campylobacter jejuni subsp. jejuni serotype O:2 (strain ATCC 700819 / NCTC 11168): pfs (Q0PC20)
- Helicobacter pylori (strain ATCC 700392 / 26695) (Campylobacter pylori): mtnN (O24915)
- Helicobacter pylori (strain J99 / ATCC 700824) (Campylobacter pylori J99): mtnN (Q9ZMY2)
